Dihydroxycarbazepine (cpd04666) in ModelSEED biochemistry

formula C15H14N2O3, charge 0, mass 270.0; SMILES NC(=O)N1c2ccccc2C(O)C(O)c2ccccc21; InChIKey PRGQOPPDPVELEG-UHFFFAOYSA-N

Synonyms: 10,11-Dihydro-10,11-dihydroxy-5H-dibenzazepine-5-carboxamide; 10,11-Dihydroxycarbamazepine

KEGG C07495

Formed in:
- GP 47779 => Dihydroxycarbazepine (rxn11850)
Consumed in:
- Dihydroxycarbazepine => H2O + Carbamazepine epoxide (rxn11842, EC 3.3.2.-)